Interleukin-4 (IL4, UniProt P05112)

Organism: Homo sapiens

Reactions it takes part in:
[TOB complex-SMAD4:SMAD3-Phosphate complex] => Interleukin-2 (IL2) + Interleukin-4 + Interferon gamma

Regulation:
Interleukin-4 inhibits (-) Indoleamine 2,3-dioxygenase 1